HDAC2: pathway-derived functional interactions
Reactome functional interaction network. Organism: Homo sapiens.

HDAC2 acts on [activation] GLI3, TAF1A, TAF1B, TAF1C, TAF1D, TBP, UBTF.
HDAC2 acts on [catalysis, expression control, same complex, shared input] H3C1, H4C1.
HDAC2 acts on [catalysis, same complex, shared input] H3-3A, H3C15.
HDAC2 acts on [catalysis] STAT3.
HDAC2 acts on [expression control, same complex, same reaction, shared input] HDAC1.
HDAC2 acts on [expression control, same complex, shared input] GATA1.
HDAC2 acts on [expression control] ABL1, AGT, AKR1C3, ALDH1A2, ASH2L, ATAD2, ATP8B1, AUTS2, BCR, BIN1, BIRC6, BRCA1, BUB1, CBX5, CCL14, CDH11, CITED2, COMP, COMT, CRKL, CTNNA1, DDAH2, DEAF1, DHRS2, DPEP1, ECD, ECE1, EDN1, ERBB3, ETV4, EZH2, FABP1, FABP3, FANK1, FGF21, FGFR2, FOXF1, FZD2, FZR1, GMPS, GPR37, GRHL3, H1-3, H1-4, H2AC1, H2AC4, H2AC6, HAMP, HBZ, HCFC1, HIRA, HLF, HNRNPR, HOXB9, HPN, HSPB6, IL13RA2, IL7, ITGB1BP1, JUP, KCNH2, KDM5B, KLF1, KRT6A, LRG1, LRPPRC, LRRC32, MAGEA12, MAGEA2, MAGEA3, MAGEB1, MAGEB2, MAPK1, MEF2C, MGST2, MTF2, NACC1, NCKAP1L, NFE2, NOD2, NOP53, NR0B2, NSD2, PDGFRB, PGM2, PHF19, PICALM, PIM1, PMF1, POSTN, PPM1F, PPP2R5C, PRAME, PRKCB, PRMT1, PTPRS, QKI, RBPJ, SFRP1, SHOX, SKP1, SLC40A1, SMYD3, SOCS2, SRCAP, ST8SIA2, STAT5A, STAT5B, TBC1D8, TCF12, TESC, THAP7, TXNRD1, TXNRD2, UBE2L3, WDTC1, ZNF131, ZNF175.
HDAC2 inhibits (-) [inhibition, same complex, shared input] SMAD2, SMAD4.
HDAC2 inhibits (-) [inhibition] GLI1, SMAD3.
HDAC2 inhibits (-) and is acted on by [activation, expression control, inhibition, same complex, shared input] EP300.
HDAC2 inhibits (-) and is acted on by [activation, inhibition, same complex, shared input] CREBBP, EBF2, HNRNPU, SMARCA4.
HDAC2 inhibits (-) and is acted on by [activation, inhibition] ARRB2, ATF2, CITED1, EGR1, KAT2A, MAF1, MYC, POU4F1, PPARG, PPARGC1A, RXRA, SMO, TADA2B, TP53, TRRAP, ZNF385A.
HDAC2 is acted on by [activation, expression control, inhibition] TAF9.
HDAC2 is acted on by [activation, same complex] SP1.
HDAC2 is acted on by [catalysis, shared input] SUMO1, UBE2I.
HDAC2 is acted on by [expression control, same complex, shared input] RELA.
HDAC2 is acted on by [expression control] E2F6.
HDAC2 is functionally linked, without direction, to [same complex, same reaction, shared input] ARID4B, CHD3, CHD4, MBD3, MTA2, RBBP4, RBBP7, RCOR1, SAP18, SAP30, SAP30L, SUDS3, ZNF423.
HDAC2 is functionally linked, without direction, to [same complex, same reaction] ARID4A, BRMS1, HMG20B, KDM1A, MTA1, MTA3, PHF21A, REST, SP3.
HDAC2 is functionally linked, without direction, to [same complex, shared input] ACTB, ACTL6A, ARID1A, ARID1B, BAZ2A, BCL7A, BCL7B, BCL7C, C19ORF84, DNMT1, DNMT3A, DNMT3B, DNMT3L, DPF1, DPF2, DPF3, EHMT2, ERCC6, FKBP3, FOXO1, GATAD2A, GATAD2B, MAX, MBD2, MBD3L2, MECP2, MXD1, NCOR1, NFKB1, NR3C1, PIWIL4, PRDM4, SALL4, SAP130, SAP30BP, SIN3A, SIN3B, SMARCA2, SMARCA5, SMARCB1, SMARCC1, SMARCC2, SMARCD1, SMARCD2, SMARCD3, SMARCE1, SOX10, SPOCD1, SS18, SS18L1, TCF7L2, TLE1, TLE2, TLE3, TLE4, TLE5, TRIM28, TTF1, UBE3A, YY1, ZFPM1, ZNF93.
HDAC2 is functionally linked, without direction, to [same complex] CTBP1, SKI, SKIL, SUFU, TGIF1, ZNFX1.
HDAC2 is functionally linked, without direction, to [same reaction] ADGRG6, HDAC3, HDAC5, HDAC7, JUN, MECOM, NR2E1, SNAI1, SNAI2.
HDAC2 is functionally linked, without direction, to [shared input] CTNNB1, PRMT5, WDR77.